Juglone (cpd02395) in ModelSEED biochemistry

formula C10H6O3, charge 0, mass 174.0; SMILES O=C1C=CC(=O)c2c(O)cccc21; InChIKey KQPYUDDGWXQXHS-UHFFFAOYSA-N

Synonyms: 5-Hydroxy-1,4-naphthoquinone; 5-hydroxy-1,4-naphthalenedione; 5-hydroxy-1,4-naphthoquinone; 8-hydroxy-1,4-naphthoquinone

KEGG C03840; MetaCyc HYDROXYNAPHTHOQUINONE; ChEBI 15794

Formed in:
- 1,4-Naphthoquinone => Juglone (rxn25369)
- O2 + 1,4-Naphthoquinone + Donor-H2 <=> H2O + Juglone + Acceptor (rxn46868)
Consumed in:
- O2 + Juglone + AH2 <=> H2O + 3,5-Dihydroxy-1,4-naphthoquinone + A (rxn06654, EC 1.14.99.27)
- O2 + Juglone + Donor-H2 <=> H2O + H+ + 3,5-Dihydroxy-1,4-naphthoquinone + Acceptor (rxn19958, EC 1.14.99.27)
- O2 + 2 Juglone <=> 2 H+ + 2 3,5-Dihydroxy-1,4-naphthoquinone (rxn44251, EC 1.17.3.4)
- 2 H2O + 2 Juglone => 2 3,5-dihydroxy-1,4-naphthoquinol (rxn44987)
- H2O + Juglone => 3,5-dihydroxy-1,4-naphthoquinol (rxn53010)